microRNA: hsa-miR-4442
Species: Homo sapiens
Database: miRTarBase
Content: experimentally tested microRNA to target interactions; genes are those of the organism named

Weak evidence from HITS-CLIP, PMID 19536157 (2):
- FLYWCH1 (FLYWCH-type zinc finger 1)
- GDF7 (growth differentiation factor 7)

Weak evidence from HITS-CLIP, PMID 23824327 (2):
- ATXN3 (ataxin 3)
- TTPAL (alpha tocopherol transfer protein like)

Weak evidence from PAR-CLIP, PMID 23592263 (1):
- MEMO1 (mediator of cell motility 1)

Weak evidence from PAR-CLIP, PMID 26701625 (3):
AMH PGAP4 U2AF2

Weak evidence from PAR-CLIP, PMID 27292025 (2):
LDLR, MFGE8
